Pathway: Alkaloid biosynthesis
Organism: Aspergillus fumigatus (Neosartorya fumigata)

Class: Alkaloid biosynthesis

Member: 6-hydroxytryprostatin B O-methyltransferase ftmD, gene ftmD, UniProt B9WZX2, EC 2.1.1.293
  6-hydroxytryprostatin B + S-adenosyl-L-methionine = tryprostatin A + S-adenosyl-L-homocysteine + H(+) [RHEA:37903] PMID:23649274, PMID:24121553
  Evidence for the pathway: experimental (PMID:23649274, PMID:24121553)
